# dally
Organism: Drosophila melanogaster
Protein name: Division abnormally delayed protein

Ligands in cell-cell communication lists:
- dlp: listed by FlyPhoneDB, FlyPhoneDB2; WNT signaling pathway; high rank; annotation
- dpp (Protein decapentaplegic): listed by FlyPhoneDB, FlyPhoneDB2; WNT signaling pathway; high rank; annotation; HEDGEHOG signaling pathway
- hh (Protein hedgehog): listed by FlyPhoneDB, FlyPhoneDB2; WNT signaling pathway; high rank; annotation; HEDGEHOG signaling pathway
- upd1: listed by FlyPhoneDB, FlyPhoneDB2; WNT signaling pathway; high rank; annotation; HEDGEHOG signaling pathway
- wg (Protein wingless): listed by FlyPhoneDB, FlyPhoneDB2; WNT signaling pathway; high rank; annotation; HEDGEHOG signaling pathway